A compound

Properties
  Formula: C23H26N4O10
  Exact mass: 518.1649
  Mol weight: 518.47

Reactions
  2'-N-Hydroxynocardicin C + 2 Reduced ferredoxin + Oxygen + 2 H+ <=> this compound + 2 Oxidized ferredoxin + H2O (R13424, EC 1.14.15.43)
  this compound <=> Nocardicin A + H2O (R13425, EC 1.14.15.43)

Name of this compound: 2'-N,N-Dihydroxynocardicin C
KEGG compound C22983

Cross-references
  PubChem: 505028091
